tbc1d32 (ZFIN:ZDB-GENE-061106-5)
Organism: Danio rerio
Type: Gene Ontology causal activity model

Annotated activities:
- tbc1d32 acts causally upstream of or within cilium assembly [PMID 20159594]